A drug

## Properties
Formula: C22H38O5
Exact mass: 382.2719
Mol weight: 382.53

## Efficacy
Anti-ulcerative, Prostaglandin E receptor agonist

## Diseases
Gastric ulcers

## Targets
PTGER2
PTGER3
PTGER4

## Pathways of the targets
cAMP signaling pathway (hsa04024)
Neuroactive ligand-receptor interaction (hsa04080)
Inflammatory mediator regulation of TRP channels (hsa04750)

## Class
Hormonal agent
DG01961  Prostaglandin derivative
DG01611  Prostaglandin E1 derivative
Gastrointestinal agent
DG01975  Agents for peptic ulcer

The drug described above: Misoprostol (JAN/USP/INN)
KEGG drug D00419
Also called: Cytotec (TN)

## Classification
Anatomical Therapeutic Chemical (ATC) classification > A ALIMENTARY TRACT AND METABOLISM > A02 DRUGS FOR ACID RELATED DISORDERS > A02B DRUGS FOR PEPTIC ULCER AND GASTRO-OESOPHAGEAL REFLUX DISEASE (GORD) > A02BB Prostaglandins > A02BB01 Misoprostol
Anatomical Therapeutic Chemical (ATC) classification > G GENITO URINARY SYSTEM AND SEX HORMONES > G02 OTHER GYNECOLOGICALS > G02A UTEROTONICS > G02AD Prostaglandins > G02AD06 Misoprostol
USP drug classification > Gastrointestinal Agents > Protectants > Misoprostol
USP drug classification > Hormonal Agents, Stimulant/Replacement/Modifying (Prostaglandins) > Misoprostol
Therapeutic category of drugs in Japan > 2  Agents affecting individual organs > 23  Digestive organ agents > 232  Peptic ulcer agents > 2329  Others
Drug groups > Hormonal agent > DG01961  Prostaglandin derivative > DG01611  Prostaglandin E1 derivative
Drug groups > Gastrointestinal agent > DG01975  Agents for peptic ulcer
Target-based classification of drugs > G Protein-coupled receptors > Rhodopsin family > Prostaglandin > PTGER2
Target-based classification of drugs > G Protein-coupled receptors > Rhodopsin family > Prostaglandin > PTGER3
Target-based classification of drugs > G Protein-coupled receptors > Rhodopsin family > Prostaglandin > PTGER4

## Comment
Prostaglandin E1 analog
Therapeutic category: 2329
ATC code: A02BB01 G02AD06
Product: D00419<JP/US>
Product (mixture): D11091<US> D12586<JP>

## Cross-references
CAS: 59122-46-2
PubChem: 7847485
ChEBI: 63610
LigandBox: D00419
J-GLOBAL: J346.534I
